sodium arsenite (part 13 of 23)
Mus musculus, Comparative Toxicogenomics Database, MeSH C017947

- [sodium arsenate co-treated with sodium arsenite co-treated with monomethylarsonic acid co-treated with Cacodylic Acid] results in increased expression of RASD1 mRNA (PMID 34876320)
- [sodium arsenate co-treated with sodium arsenite co-treated with monomethylarsonic acid co-treated with Cacodylic Acid] results in increased expression of RASGRP3 mRNA (PMID 34876320)
- [sodium arsenate co-treated with sodium arsenite co-treated with monomethylarsonic acid co-treated with Cacodylic Acid] results in decreased expression of RASL11A mRNA (PMID 34876320)
- Folic Acid inhibits the reaction [sodium arsenite results in decreased expression of RBFOX3 protein] (PMID 39720976)
- sodium arsenite results in increased expression of and affects the localization of RBL2 protein (PMID 23890198)
- salvin inhibits the reaction [sodium arsenite results in increased expression of RBPMS mRNA] (PMID 35202923)
- [sodium arsenite results in increased abundance of Arsenic] which results in increased expression of RCAN1 mRNA (PMID 33481702)
- [sodium arsenate co-treated with sodium arsenite co-treated with monomethylarsonic acid co-treated with Cacodylic Acid] results in decreased expression of RDH16 mRNA (PMID 34876320)
- [sodium arsenate co-treated with sodium arsenite co-treated with monomethylarsonic acid co-treated with Cacodylic Acid] results in decreased expression of RDH16F2 mRNA (PMID 34876320)
- [sodium arsenite results in increased abundance of Arsenic] which results in increased secretion of RDX protein (PMID 37527016)
- [sodium arsenate co-treated with sodium arsenite co-treated with monomethylarsonic acid co-treated with Cacodylic Acid] results in decreased expression of REC114 mRNA (PMID 34876320)
- [sodium arsenate co-treated with sodium arsenite co-treated with monomethylarsonic acid co-treated with Cacodylic Acid] results in decreased expression of REC8 mRNA (PMID 34876320)
- [sodium arsenate co-treated with sodium arsenite co-treated with monomethylarsonic acid co-treated with Cacodylic Acid] results in increased expression of REEP6 mRNA (PMID 34876320)
- [sodium arsenate co-treated with sodium arsenite co-treated with monomethylarsonic acid co-treated with Cacodylic Acid] results in decreased expression of REG2 mRNA (PMID 34876320)
- [sodium arsenate co-treated with sodium arsenite co-treated with monomethylarsonic acid co-treated with Cacodylic Acid] results in increased expression of REG3B mRNA (PMID 34876320)
- [sodium arsenate co-treated with sodium arsenite co-treated with monomethylarsonic acid co-treated with Cacodylic Acid] results in increased expression of REG3G mRNA (PMID 34876320)
- Catechin inhibits the reaction [sodium arsenite results in increased expression of RELA protein] (PMID 39182636)
- Curcumin inhibits the reaction [sodium arsenite results in increased expression of RELA protein] (PMID 34272803)
- ferulic acid inhibits the reaction [[sodium arsenite results in increased abundance of Arsenic] which results in increased phosphorylation of RELA protein] (PMID 38881217)
- Folic Acid inhibits the reaction [sodium arsenite results in increased phosphorylation of and affects the localization of RELA protein] (PMID 39720976)
- Fulvestrant inhibits the reaction [sodium arsenite results in increased expression of RELA mRNA] (PMID 30684567)
- Fulvestrant inhibits the reaction [sodium arsenite results in increased expression of RELA protein] (PMID 30684567)
- Melatonin inhibits the reaction [sodium arsenite results in increased phosphorylation of and results in increased localization of RELA protein] (PMID 39096306)
- Plant Extracts inhibits the reaction [sodium arsenite affects the localization of RELA protein] (PMID 27723467)
- Plant Extracts inhibits the reaction [sodium arsenite results in increased expression of RELA mRNA] (PMID 27723467)
- salvin inhibits the reaction [sodium arsenite results in increased phosphorylation of and affects the localization of RELA protein] (PMID 29854073)
- SEMA3A protein inhibits the reaction [sodium arsenite results in increased expression of RELA protein] (PMID 33290778)
- SEMA4A protein promotes the reaction [sodium arsenite results in increased expression of RELA protein] (PMID 33290778)
- [sodium arsenite results in increased abundance of Arsenic] inhibits the reaction [Lipopolysaccharides results in increased expression of RELA protein] (PMID 33049506)
- [sodium arsenite results in increased abundance of Arsenic] which results in decreased expression of RELA protein (PMID 33049506)
- [sodium arsenite results in increased abundance of Arsenic] which results in increased phosphorylation of RELA protein (PMID 38881217)
- sodium arsenite results in increased phosphorylation of and affects the localization of RELA protein (PMID 29854073, 39720976)
- sodium arsenite results in increased phosphorylation of and results in increased localization of RELA protein (PMID 39096306)
- [TRP53 gene mutant form affects the susceptibility to sodium arsenite] which results in decreased phosphorylation of and affects the localization of RELA protein (PMID 29944914)
- [sodium arsenate co-treated with sodium arsenite co-treated with monomethylarsonic acid co-treated with Cacodylic Acid] results in decreased expression of RELL2 mRNA (PMID 34876320)
- Melatonin inhibits the reaction [sodium arsenite results in increased expression of RENBP protein] (PMID 29763682)
- [sodium arsenate co-treated with sodium arsenite co-treated with monomethylarsonic acid co-treated with Cacodylic Acid] results in increased expression of RETNLA mRNA (PMID 34876320)
- [sodium arsenate co-treated with sodium arsenite co-treated with monomethylarsonic acid co-treated with Cacodylic Acid] results in decreased expression of RGL3 mRNA (PMID 34876320)
- [sodium arsenate co-treated with sodium arsenite co-treated with monomethylarsonic acid co-treated with Cacodylic Acid] results in decreased expression of RGS1 mRNA (PMID 34876320)
- [sodium arsenate co-treated with sodium arsenite co-treated with monomethylarsonic acid co-treated with Cacodylic Acid] results in increased expression of RHOH mRNA (PMID 34876320)
- Melatonin inhibits the reaction [sodium arsenite results in increased expression of RIPK1 protein] (PMID 29763682)
- Melatonin inhibits the reaction [sodium arsenite results in increased expression of RIPK3 protein] (PMID 29763682)
- [sodium arsenate co-treated with sodium arsenite co-treated with monomethylarsonic acid co-treated with Cacodylic Acid] results in decreased expression of RIPK3 mRNA (PMID 34876320)
- [sodium arsenate co-treated with sodium arsenite co-treated with monomethylarsonic acid co-treated with Cacodylic Acid] results in increased expression of RIPOR2 mRNA (PMID 34876320)
- [sodium arsenate co-treated with sodium arsenite co-treated with monomethylarsonic acid co-treated with Cacodylic Acid] results in increased expression of RNASE6 mRNA (PMID 34876320)
- [sodium arsenate co-treated with sodium arsenite co-treated with monomethylarsonic acid co-treated with Cacodylic Acid] results in decreased expression of RNF225 mRNA (PMID 34876320)
- [sodium arsenate co-treated with sodium arsenite co-treated with monomethylarsonic acid co-treated with Cacodylic Acid] results in decreased expression of RNF24 mRNA (PMID 34876320)
- Curcumin inhibits the reaction [[sodium arsenite results in increased abundance of Arsenic] which results in decreased expression of RORC mRNA] (PMID 39750044)
- mitoquinone inhibits the reaction [sodium arsenite results in increased expression of RORC mRNA] (PMID 38653026)
- [sodium arsenite results in increased abundance of Arsenic] which results in decreased expression of RORC mRNA (PMID 33148380, 39750044)
- [sodium arsenite results in increased abundance of Arsenic] which results in increased expression of RORC mRNA (PMID 30889423)
- [sodium arsenate co-treated with sodium arsenite co-treated with monomethylarsonic acid co-treated with Cacodylic Acid] results in increased expression of ROS1 mRNA (PMID 34876320)
- [sodium arsenate co-treated with sodium arsenite co-treated with monomethylarsonic acid co-treated with Cacodylic Acid] affects the expression of RPPH1 mRNA (PMID 34876320)
- [sodium arsenate co-treated with sodium arsenite co-treated with monomethylarsonic acid co-treated with Cacodylic Acid] results in decreased expression of RSKR mRNA (PMID 34876320)
- [sodium arsenate co-treated with sodium arsenite co-treated with monomethylarsonic acid co-treated with Cacodylic Acid] results in increased expression of RUBCNL mRNA (PMID 34876320)
- [sodium arsenate co-treated with sodium arsenite co-treated with monomethylarsonic acid co-treated with Cacodylic Acid] results in increased expression of RYR1 mRNA (PMID 34876320)
- [sodium arsenate co-treated with sodium arsenite co-treated with monomethylarsonic acid co-treated with Cacodylic Acid] results in increased expression of RYR3 mRNA (PMID 34876320)
- SQSTM1 protein affects the reaction [sodium arsenite results in decreased expression of S100A6 mRNA] (PMID 33933676)
- SQSTM1 protein affects the reaction [sodium arsenite results in decreased expression of S100A9 mRNA] (PMID 33933676)
- [sodium arsenate co-treated with sodium arsenite co-treated with monomethylarsonic acid co-treated with Cacodylic Acid] results in increased expression of S100G mRNA (PMID 34876320)
- [sodium arsenate co-treated with sodium arsenite co-treated with monomethylarsonic acid co-treated with Cacodylic Acid] results in increased expression of S1PR4 mRNA (PMID 34876320)
- [sodium arsenate co-treated with sodium arsenite co-treated with monomethylarsonic acid co-treated with Cacodylic Acid] results in increased expression of SACS mRNA (PMID 34876320)
- [sodium arsenite results in increased abundance of Arsenic] which results in decreased secretion of SACS protein (PMID 37527016)
- [sodium arsenate co-treated with sodium arsenite co-treated with monomethylarsonic acid co-treated with Cacodylic Acid] results in increased expression of SAMD4 mRNA (PMID 34876320)
- [sodium arsenate co-treated with sodium arsenite co-treated with monomethylarsonic acid co-treated with Cacodylic Acid] results in increased expression of SAMSN1 mRNA (PMID 34876320)
- [sodium arsenate co-treated with sodium arsenite co-treated with monomethylarsonic acid co-treated with Cacodylic Acid] results in increased expression of SASH3 mRNA (PMID 34876320)
- [sodium arsenite results in increased abundance of Arsenic] which results in decreased expression of SCD2 mRNA (PMID 32045263)
- [sodium arsenate co-treated with sodium arsenite co-treated with monomethylarsonic acid co-treated with Cacodylic Acid] results in increased expression of SCEL mRNA (PMID 34876320)
- [sodium arsenate co-treated with sodium arsenite co-treated with monomethylarsonic acid co-treated with Cacodylic Acid] results in increased expression of SCN4A mRNA (PMID 34876320)
- salvin inhibits the reaction [sodium arsenite results in decreased expression of SDC3 mRNA] (PMID 35202923)
- [sodium arsenate co-treated with sodium arsenite co-treated with monomethylarsonic acid co-treated with Cacodylic Acid] results in decreased expression of SECTM1A mRNA (PMID 34876320)
- [sodium arsenate co-treated with sodium arsenite co-treated with monomethylarsonic acid co-treated with Cacodylic Acid] results in increased expression of SELL mRNA (PMID 34876320)
- SEMA3A protein inhibits the reaction [sodium arsenite results in increased expression of SEMA4A protein] (PMID 33290778)
- SEMA4A protein promotes the reaction [sodium arsenite results in decreased expression of SEMA3A protein] (PMID 33290778)
- sodium arsenite results in decreased expression of and results in decreased secretion of SEMA3A protein (PMID 33290778)
- sodium arsenite results in increased expression of and results in increased secretion of SEMA4A protein (PMID 33290778)
- [sodium arsenate co-treated with sodium arsenite co-treated with monomethylarsonic acid co-treated with Cacodylic Acid] results in decreased expression of SEMA7A mRNA (PMID 34876320)
- [sodium arsenate co-treated with sodium arsenite co-treated with monomethylarsonic acid co-treated with Cacodylic Acid] results in increased expression of SERPINA1B mRNA (PMID 34876320)
- [sodium arsenite results in increased abundance of Arsenic] which results in increased secretion of SERPINB1A protein (PMID 37527016)
- [sodium arsenate co-treated with sodium arsenite co-treated with monomethylarsonic acid co-treated with Cacodylic Acid] results in decreased expression of SERPINC1 mRNA (PMID 34876320)
- [sodium arsenite co-treated with Tetradecanoylphorbol Acetate] results in increased expression of SERPINE1 mRNA (PMID 16368122)
- [sodium arsenite co-treated with Tetradecanoylphorbol Acetate] results in increased expression of SERPINE1 protein (PMID 16368122)
- [sodium arsenate co-treated with sodium arsenite co-treated with monomethylarsonic acid co-treated with Cacodylic Acid] results in increased expression of SERPINF2 mRNA (PMID 34876320)
- [sodium arsenate co-treated with sodium arsenite co-treated with monomethylarsonic acid co-treated with Cacodylic Acid] results in increased expression of SFRP4 mRNA (PMID 34876320)
- [sodium arsenate co-treated with sodium arsenite co-treated with monomethylarsonic acid co-treated with Cacodylic Acid] results in decreased expression of SGK1 mRNA (PMID 34876320)
- [sodium arsenate co-treated with sodium arsenite co-treated with monomethylarsonic acid co-treated with Cacodylic Acid] results in increased expression of SH3D21 mRNA (PMID 34876320)
- [Sulfur Dioxide co-treated with sodium arsenite] results in decreased expression of SHBG mRNA (PMID 30195209)
- SHH protein results in decreased susceptibility to sodium arsenite (PMID 25448440)
- [sodium arsenate co-treated with sodium arsenite co-treated with monomethylarsonic acid co-treated with Cacodylic Acid] results in decreased expression of SHROOM4 mRNA (PMID 34876320)
- [sodium arsenate co-treated with sodium arsenite co-treated with monomethylarsonic acid co-treated with Cacodylic Acid] results in increased expression of SIGLECG mRNA (PMID 34876320)
- salvin inhibits the reaction [sodium arsenite results in decreased expression of SIK2 mRNA] (PMID 35202923)
- Palmitic Acid inhibits the reaction [sodium arsenite results in increased expression of SIRT1 mRNA] (PMID 34968464)
- sodium arsenite inhibits the reaction [Palmitic Acid results in increased expression of SIRT1 mRNA] (PMID 34968464)
- SIRT3 protein inhibits the reaction [sodium arsenite results in decreased expression of SLC2A4 protein] (PMID 25979314)
- SIRT3 protein inhibits the reaction [sodium arsenite results in decreased expression of SOD2 protein] (PMID 25979314)
- [sodium arsenate co-treated with sodium arsenite co-treated with monomethylarsonic acid co-treated with Cacodylic Acid] results in increased expression of SLAMF1 mRNA (PMID 34876320)
- [sodium arsenate co-treated with sodium arsenite co-treated with monomethylarsonic acid co-treated with Cacodylic Acid] results in increased expression of SLAMF6 mRNA (PMID 34876320)
- [sodium arsenate co-treated with sodium arsenite co-treated with monomethylarsonic acid co-treated with Cacodylic Acid] results in increased expression of SLAMF7 mRNA (PMID 34876320)
- [sodium arsenate co-treated with sodium arsenite co-treated with monomethylarsonic acid co-treated with Cacodylic Acid] results in decreased expression of SLC10A1 mRNA (PMID 34876320)
- SQSTM1 protein affects the reaction [sodium arsenite results in decreased expression of SLC10A2 mRNA] (PMID 33933676)
- [sodium arsenate co-treated with sodium arsenite co-treated with monomethylarsonic acid co-treated with Cacodylic Acid] results in decreased expression of SLC10A6 mRNA (PMID 34876320)
- [sodium arsenate co-treated with sodium arsenite co-treated with monomethylarsonic acid co-treated with Cacodylic Acid] results in increased expression of SLC13A1 mRNA (PMID 34876320)
- [sodium arsenate co-treated with sodium arsenite co-treated with monomethylarsonic acid co-treated with Cacodylic Acid] results in increased expression of SLC14A1 mRNA (PMID 34876320)
- [sodium arsenate co-treated with sodium arsenite co-treated with monomethylarsonic acid co-treated with Cacodylic Acid] results in decreased expression of SLC15A5 mRNA (PMID 34876320)
- [sodium arsenate co-treated with sodium arsenite co-treated with monomethylarsonic acid co-treated with Cacodylic Acid] results in decreased expression of SLC16A8 mRNA (PMID 34876320)
- Ketoglutaric Acids inhibits the reaction [sodium arsenite results in decreased expression of SLC25A20 mRNA] (PMID 38359550)
- [sodium arsenate co-treated with sodium arsenite co-treated with monomethylarsonic acid co-treated with Cacodylic Acid] results in decreased expression of SLC26A2 mRNA (PMID 34876320)
- [bisphenol A co-treated with sodium arsenite] results in increased expression of SLC27A2 mRNA (PMID 30208560)
- [sodium arsenate co-treated with sodium arsenite co-treated with monomethylarsonic acid co-treated with Cacodylic Acid] results in decreased expression of SLC27A3 mRNA (PMID 34876320)
- [sodium arsenate co-treated with sodium arsenite co-treated with monomethylarsonic acid co-treated with Cacodylic Acid] results in increased expression of SLC28A2 mRNA (PMID 34876320)
- [sodium arsenate co-treated with sodium arsenite co-treated with monomethylarsonic acid co-treated with Cacodylic Acid] results in increased expression of SLC28A3 mRNA (PMID 34876320)
- [sodium arsenate co-treated with sodium arsenite co-treated with monomethylarsonic acid co-treated with Cacodylic Acid] results in increased expression of SLC29A4 mRNA (PMID 34876320)
- [[lead acetate results in increased abundance of Lead] co-treated with [sodium arsenite results in increased abundance of Arsenic]] results in decreased expression of SLC2A1 mRNA (PMID 38157908)
- Ascorbic Acid inhibits the reaction [sodium arsenite results in decreased expression of SLC2A2 mRNA] (PMID 38185084)
- ferulic acid inhibits the reaction [sodium arsenite results in decreased expression of SLC2A2 protein] (PMID 37393015)
- [sodium arsenite results in increased abundance of arsenite] which results in decreased expression of SLC2A2 protein (PMID 35090851)
- gingerol inhibits the reaction [sodium arsenite results in decreased expression of SLC2A4 mRNA] (PMID 22285432)
- gingerol inhibits the reaction [sodium arsenite results in decreased expression of SLC2A4 protein] (PMID 22285432)
- Melatonin inhibits the reaction [sodium arsenite results in decreased expression of SLC2A4 protein] (PMID 29763682)
- sodium arsenite results in decreased expression of and affects the localization of SLC2A4 protein (PMID 39771098)
- Taurodeoxycholic Acid inhibits the reaction [sodium arsenite results in decreased expression of SLC2A4 mRNA] (PMID 39232337)
- [sodium arsenate co-treated with sodium arsenite co-treated with monomethylarsonic acid co-treated with Cacodylic Acid] results in decreased expression of SLC2A4RG-PS mRNA (PMID 34876320)
- [sodium arsenate co-treated with sodium arsenite co-treated with monomethylarsonic acid co-treated with Cacodylic Acid] results in increased expression of SLC2A5 mRNA (PMID 34876320)
- [sodium arsenate co-treated with sodium arsenite co-treated with monomethylarsonic acid co-treated with Cacodylic Acid] results in decreased expression of SLC34A2 mRNA (PMID 34876320)
- [sodium arsenate co-treated with sodium arsenite co-treated with monomethylarsonic acid co-treated with Cacodylic Acid] results in increased expression of SLC38A3 mRNA (PMID 34876320)
- [sodium arsenate co-treated with sodium arsenite co-treated with monomethylarsonic acid co-treated with Cacodylic Acid] results in decreased expression of SLC38A8 mRNA (PMID 34876320)
- [sodium arsenite co-treated with zinc chloride] affects the expression of and affects the localization of SLC39A10 mRNA (PMID 37797845)
- [sodium arsenite co-treated with zinc chloride] affects the expression of and affects the localization of SLC39A14 mRNA (PMID 37797845)
- [sodium arsenate co-treated with sodium arsenite co-treated with monomethylarsonic acid co-treated with Cacodylic Acid] results in decreased expression of SLC39A2 mRNA (PMID 34876320)
- salvianolic acid A inhibits the reaction [[sodium arsenite results in increased abundance of Arsenic] which results in decreased expression of SLC40A1 protein] (PMID 37879473)
- [sodium arsenite results in increased abundance of Arsenic] which results in decreased expression of SLC40A1 protein (PMID 37879473)
- [sodium arsenate co-treated with sodium arsenite co-treated with monomethylarsonic acid co-treated with Cacodylic Acid] results in increased expression of SLC41A3 mRNA (PMID 34876320)
- [sodium arsenate co-treated with sodium arsenite co-treated with monomethylarsonic acid co-treated with Cacodylic Acid] results in decreased expression of SLC5A3 mRNA (PMID 34876320)
- [sodium arsenate co-treated with sodium arsenite co-treated with monomethylarsonic acid co-treated with Cacodylic Acid] results in increased expression of SLC5A9 mRNA (PMID 34876320)
- [sodium arsenate co-treated with sodium arsenite co-treated with monomethylarsonic acid co-treated with Cacodylic Acid] results in decreased expression of SLC6A18 mRNA (PMID 34876320)
- [sodium arsenate co-treated with sodium arsenite co-treated with monomethylarsonic acid co-treated with Cacodylic Acid] results in increased expression of SLC6A20A mRNA (PMID 34876320)
- [sodium arsenite results in increased abundance of Arsenic] which results in decreased expression of SLC7A2 mRNA (PMID 32045263)
- [sodium arsenate co-treated with sodium arsenite co-treated with monomethylarsonic acid co-treated with Cacodylic Acid] results in increased expression of SLC7A9 mRNA (PMID 34876320)
- [sodium arsenate co-treated with sodium arsenite co-treated with monomethylarsonic acid co-treated with Cacodylic Acid] results in increased expression of SLC8A3 mRNA (PMID 34876320)
- [sodium arsenate co-treated with sodium arsenite co-treated with monomethylarsonic acid co-treated with Cacodylic Acid] results in decreased expression of SLC9A3 mRNA (PMID 34876320)
- [Dietary Fats co-treated with sodium arsenite] results in increased expression of SLCO1A4 mRNA (PMID 26890134)
- [Dietary Fats co-treated with sodium arsenite] results in decreased expression of SLCO1B2 mRNA (PMID 26890134)
- sodium arsenite promotes the reaction [soybean oil, phospholipid emulsion results in increased expression of SLCO1B2 mRNA] (PMID 26890134)
- [Dietary Fats co-treated with sodium arsenite] results in decreased expression of SLCO2B1 mRNA (PMID 26890134)
- [sodium arsenite co-treated with soybean oil, phospholipid emulsion] results in increased expression of SLCO2B1 mRNA (PMID 26890134)
- [sodium arsenate co-treated with sodium arsenite co-treated with monomethylarsonic acid co-treated with Cacodylic Acid] results in increased expression of SLCO5A1 mRNA (PMID 34876320)
- [sodium arsenate co-treated with sodium arsenite co-treated with monomethylarsonic acid co-treated with Cacodylic Acid] results in increased expression of SLFN8 mRNA (PMID 34876320)
- sodium arsenite affects the expression of and affects the phosphorylation of SMAD2 protein (PMID 28206643)
- sodium arsenite inhibits the reaction [TGFB2 protein results in increased phosphorylation of and affects the localization of SMAD2 protein] (PMID 23732083)
- sodium arsenite inhibits the reaction [TGFB2 protein results in increased phosphorylation of and affects the localization of SMAD3 protein] (PMID 23732083)
- sodium arsenite results in increased expression of and results in increased phosphorylation of SMAD3 protein (PMID 17003472)
- [sodium arsenite results in increased abundance of Arsenic] which results in decreased secretion of SMARCC2 protein (PMID 37527016)
- Melatonin inhibits the reaction [sodium arsenite results in increased expression of SNAI2 protein] (PMID 39096306)
- [sodium arsenite results in increased abundance of Arsenic] which results in decreased expression of SNAP25 protein (PMID 35777461)
- [sodium arsenate co-treated with sodium arsenite co-treated with monomethylarsonic acid co-treated with Cacodylic Acid] results in increased expression of SNN mRNA (PMID 34876320)
- [[lead chloride results in increased abundance of Lead] co-treated with [sodium arsenite results in increased abundance of Arsenic]] results in increased expression of SNRNP70 protein (PMID 32179164)
- [sodium arsenate co-treated with sodium arsenite co-treated with monomethylarsonic acid co-treated with Cacodylic Acid] results in increased expression of SOAT2 mRNA (PMID 34876320)
- [Dietary Fats co-treated with sodium arsenite] results in decreased expression of SOCS2 mRNA (PMID 28283972)
- Estradiol promotes the reaction [sodium arsenite results in increased expression of SOCS3 mRNA] (PMID 26631322)
- Estradiol promotes the reaction [sodium arsenite results in increased expression of SOCS3 protein] (PMID 26631322)
- SOCS3 mutant form inhibits the reaction [Estrogens inhibits the reaction [sodium arsenite results in increased phosphorylation of STAT3 protein]] (PMID 26631322)
- SOCS3 mutant form inhibits the reaction [Estrogens promotes the reaction [sodium arsenite results in increased expression of SQSTM1 protein]] (PMID 26631322)
- Curcumin inhibits the reaction [sodium arsenite results in decreased expression of SOD1 mRNA] (PMID 30934151)
- [sodium arsenite co-treated with A73025] results in increased expression of SOD1 mRNA (PMID 39653196)
- Chlorogenic Acid inhibits the reaction [sodium arsenite results in decreased expression of SOD2 mRNA] (PMID 33242462)
- protocatechuic acid inhibits the reaction [sodium arsenite results in decreased expression of SOD2 mRNA] (PMID 33497687)
- SOD2 protein inhibits the reaction [sodium arsenite results in increased abundance of Superoxides] (PMID 25561743)
- [[sodium arsenite results in increased abundance of Arsenic] which co-treated with Dietary Fats] results in decreased expression of SOD2 mRNA (PMID 31238026)
- [[sodium arsenite results in increased abundance of Arsenic] which co-treated with Dietary Fats] results in decreased expression of SOD2 protein (PMID 31238026)
- [[sodium arsenite results in increased abundance of Arsenic] which co-treated with Dietary Fats] results in increased expression of SOD2 protein (PMID 31238026)
- salvin inhibits the reaction [sodium arsenite results in decreased expression of SORBS1 mRNA] (PMID 35202923)
- [sodium arsenate co-treated with sodium arsenite co-treated with monomethylarsonic acid co-treated with Cacodylic Acid] results in increased expression of SOX1OT mRNA (PMID 34876320)
- [2-(4-morpholinyl)-8-phenyl-4H-1-benzopyran-4-one co-treated with sodium arsenite] results in decreased expression of SOX2 protein (PMID 23143138)
- [4(2'-aminoethyl)amino-1,8-dimethylimidazo(1,2-a)quinoxaline co-treated with sodium arsenite] results in decreased expression of SOX2 protein (PMID 23143138)
- Folic Acid inhibits the reaction [sodium arsenite results in decreased expression of SOX2 protein] (PMID 39720976)
- Sorafenib inhibits the reaction [Folic Acid inhibits the reaction [sodium arsenite results in decreased expression of SOX2 protein]] (PMID 39720976)
- Sorafenib inhibits the reaction [sodium arsenite results in decreased expression of SOX2 protein] (PMID 39720976)
- [[lead chloride results in increased abundance of Lead] co-treated with [sodium arsenite results in increased abundance of Arsenic]] results in increased expression of SP1 protein (PMID 32179164)
- [methylmercuric chloride co-treated with [sodium arsenite results in increased abundance of Arsenic]] results in increased expression of SP1 protein (PMID 32179164)
- [sodium arsenate co-treated with sodium arsenite co-treated with monomethylarsonic acid co-treated with Cacodylic Acid] results in increased expression of SP140 mRNA (PMID 34876320)
- [sodium arsenate co-treated with sodium arsenite co-treated with monomethylarsonic acid co-treated with Cacodylic Acid] results in decreased expression of SPAG1 mRNA (PMID 34876320)
- [sodium arsenate co-treated with sodium arsenite co-treated with monomethylarsonic acid co-treated with Cacodylic Acid] results in increased expression of SPATA6L mRNA (PMID 34876320)
- [sodium arsenate co-treated with sodium arsenite co-treated with monomethylarsonic acid co-treated with Cacodylic Acid] results in decreased expression of SPATS1 mRNA (PMID 34876320)
- [sodium arsenate co-treated with sodium arsenite co-treated with monomethylarsonic acid co-treated with Cacodylic Acid] results in decreased expression of SPRR1A mRNA (PMID 34876320)
- [sodium arsenate co-treated with sodium arsenite co-treated with monomethylarsonic acid co-treated with Cacodylic Acid] results in decreased expression of SPRR2A3 mRNA (PMID 34876320)
- [sodium arsenate co-treated with sodium arsenite co-treated with monomethylarsonic acid co-treated with Cacodylic Acid] results in decreased expression of SPRR2H mRNA (PMID 34876320)
